N(2)-(1-hydroxy-2-oxopropyl)-GMP (cpd38121) in ModelSEED biochemistry

formula C13H16N5O10P, charge -2; SMILES CC(=O)C(O)Nc1nc(O)c2ncn([C@@H]3O[C@H](COP(=O)([O-])[O-])[C@@H](O)[C@H]3O)c2n1; InChIKey RHIXZSUZFPBGGL-OOPGLKBPSA-L

ChEBI 141575

Consumed in:
- N(2)-(1-hydroxy-2-oxopropyl)-GMP => GMP + 2-Oxopropanal (rxn54251)
- H2O + N(2)-(1-hydroxy-2-oxopropyl)-GMP => H+ + GMP + Lactate (rxn54259)